Category: ERK/NF-kappa B signaling pathway
Organism: Homo sapiens
Source: CPAD, pathway

Members (7):
BHLHE41, CCL18, CCL21, CCR7, MTDH, RERG, TNC